Pathway: heme A biosynthesis
Organism: Caulobacter vibrioides (strain NA1000 / CB15N) (Caulobacter crescentus)

Class: Porphyrin-containing compound metabolism

Sub-pathway: heme A from heme O
Step 1 of 1: Heme A synthase, gene ctaA (CCNA_01438), UniProt B8H551, EC 1.17.99.9
  Fe(II)-heme o + 2 A + H2O => Fe(II)-heme a + 2 AH2 [RHEA:63388]
  Cofactors: heme b
  Location: Cell membrane; Multi-pass membrane protein
  Function: Catalyzes the conversion of heme O to heme A by two successive hydroxylations of the methyl group at C8. The first hydroxylation forms heme I, the second hydroxylation results in an unstable dihydroxymethyl group, which spontaneously dehydrates, resulting in the formyl group of heme A.
  Evidence for the pathway: by sequence model
